ethanol degradation III (MetaCyc pathway; reactions matched in BKMS-react)

1. ethanol + dioxygen + reduced [NADPH-hemoprotein reductase] = acetaldehyde + H2O + oxidized [NADPH-hemoprotein reductase]
   enzyme:  (EC 1.14.14)
   note: natural substrates, generic, protein
   ids: MetaCyc RXN66-2
2. acetaldehyde + NAD+ + H2O = acetate + NADH + H+
   enzyme: xanthine dehydrogenase (EC 1.17.1.4) [Homo sapiens XDH; Mus musculus Xdh; Escherichia coli K-12 xdhA, xdhB; Arabidopsis thaliana XDH1, XDH2; Bacillus subtilis subsp. subtilis str. 168 pucA, pucC, pucD, pucE]; acetaldehyde dehydrogenase (acetylating) (EC 1.2.1.10) [Escherichia coli K-12 mhpF, adhE, eutE]; malonate-semialdehyde dehydrogenase (acetylating) (EC 1.2.1.18); aminobutyraldehyde dehydrogenase (EC 1.2.1.19) [Homo sapiens ALDH1A1, ALDH9A1, ALDH2; Mus musculus Aldh1a1, Aldh9a1, Aldh2; Escherichia coli K-12 patD, puuC; Arabidopsis thaliana ALDH10A8, ALDH10A9]; glycolaldehyde dehydrogenase (EC 1.2.1.21) [Escherichia coli K-12 aldA]; lactaldehyde dehydrogenase (EC 1.2.1.22) [Escherichia coli K-12 aldA]; succinate-semialdehyde dehydrogenase (NAD+) (EC 1.2.1.24) [Homo sapiens ALDH2, ALDH5A1; Mus musculus Aldh2, Aldh5a1; Escherichia coli K-12 puuC; Arabidopsis thaliana ALDH5F1]; 2,5-dioxovalerate dehydrogenase (EC 1.2.1.26) [Bacillus subtilis subsp. subtilis str. 168 gucD]; benzaldehyde dehydrogenase (NAD+) (EC 1.2.1.28) [Homo sapiens ALDH1A1, ALDH1B1, ALDH3A1, ALDH3B1; Mus musculus Aldh1a1, Aldh1b1, Aldh3a1, Aldh3b1; Bacillus subtilis subsp. subtilis str. 168 yfmT]; aldehyde dehydrogenase (NAD+) (EC 1.2.1.3) [Homo sapiens ALDH1A1, ALDH1B1, ALDH3A2, ALDH3B2, ALDH7A1, ALDH9A1, ALDH2; Mus musculus Aldh1a1, Aldh1a7, Aldh1b1, Aldh3a2, Aldh3b2, Aldh3b3, Aldh7a1, Aldh9a1, Aldh2; Saccharomyces cerevisiae S288C ALD2, ALD3, HFD1; Arabidopsis thaliana ALDH22A1, ALDH2B4, ALDH2B7, ALDH2C4, ALDH3F1, ALDH3H1, ALDH3I1, ALDH7B4; Bacillus subtilis subsp. subtilis str. 168 ywdH, aldX, dhaS, aldY]; L-aminoadipate-semialdehyde dehydrogenase (EC 1.2.1.31) [Homo sapiens ALDH7A1; Mus musculus Aldh7a1; Saccharomyces cerevisiae S288C LYS2]; aminomuconate-semialdehyde dehydrogenase (EC 1.2.1.32) [Homo sapiens ALDH8A1; Mus musculus Aldh8a1]; retinal dehydrogenase (EC 1.2.1.36) [Homo sapiens ALDH1A1, ALDH1A2, ALDH1A3, ALDH1B1, ALDH2; Mus musculus Aldh1a1, Aldh1a2, Aldh1a3, Aldh1b1, Aldh2]; phenylacetaldehyde dehydrogenase (EC 1.2.1.39) [Escherichia coli K-12 feaB]; aldehyde dehydrogenase (NADP+) (EC 1.2.1.4) [Saccharomyces cerevisiae S288C ALD5, ALD6; Escherichia coli K-12 aldB]; glutamate-5-semialdehyde dehydrogenase (EC 1.2.1.41) [Homo sapiens ALDH18A1; Mus musculus Aldh18a1; Saccharomyces cerevisiae S288C PRO2; Escherichia coli K-12 proA; Arabidopsis thaliana P5CSA, P5CSB; Bacillus subtilis subsp. subtilis str. 168 proA]; formaldehyde dehydrogenase (EC 1.2.1.46) [Homo sapiens ALDH9A1, ALDH2; Mus musculus Aldh9a1, Aldh2; Bacillus subtilis subsp. subtilis str. 168 yycR]; 4-trimethylammoniobutyraldehyde dehydrogenase (EC 1.2.1.47) [Homo sapiens ALDH9A1; Mus musculus Aldh9a1; Arabidopsis thaliana ALDH10A8, ALDH10A9]; long-chain-aldehyde dehydrogenase (EC 1.2.1.48) [Homo sapiens ALDH3B1, ALDH3B2; Mus musculus Aldh3b1, Aldh3b2]; aldehyde dehydrogenase [NAD(P)+] (EC 1.2.1.5) [Homo sapiens ALDH3A1, ALDH3B1; Mus musculus Aldh3a1, Aldh3b1; Saccharomyces cerevisiae S288C ALD4]; salicylaldehyde dehydrogenase (EC 1.2.1.65); fluoroacetaldehyde dehydrogenase (EC 1.2.1.69); betaine-aldehyde dehydrogenase (EC 1.2.1.8) [Homo sapiens ALDH7A1; Mus musculus Aldh7a1; Escherichia coli K-12 betA, betB; Arabidopsis thaliana ALDH10A8, ALDH10A9; Bacillus subtilis subsp. subtilis str. 168 gbsA]; 2-hydroxymuconate-6-semialdehyde dehydrogenase (EC 1.2.1.85); L-glutamate gamma-semialdehyde dehydrogenase (EC 1.2.1.88) [Homo sapiens ALDH4A1; Mus musculus Aldh4a1; Saccharomyces cerevisiae S288C PUT2; Escherichia coli K-12 putA; Arabidopsis thaliana ALDH12A1; Bacillus subtilis subsp. subtilis str. 168 putC, rocA]; 4-(gamma-glutamylamino)butanal dehydrogenase (EC 1.2.1.99) [Escherichia coli K-12 puuC]; aldehyde ferredoxin oxidoreductase (EC 1.2.7.5)
   note: NADP+ (ec 1.2.1.5, see R00711); natural substrates
   ids: KEGG R00710; MetaCyc RXN66-3; SABIO-RK 544; BRENDA BS189125
3. ATP + acetate + CoA = AMP + diphosphate + acetyl-CoA
   enzyme: acetate-CoA ligase (EC 6.2.1.1) [Homo sapiens ACSS1, ACSS2, ACSS3, DIP2A; Mus musculus Acss1, Acss2, Acss3, Dip2a; Saccharomyces cerevisiae S288C ACS1, ACS2; Escherichia coli K-12 acs; Arabidopsis thaliana ACS, AAE7; Bacillus subtilis subsp. subtilis str. 168 acsA]; propionate-CoA ligase (EC 6.2.1.17) [Homo sapiens ACSS1, ACSS2, ACSM3, ACSS3; Mus musculus Acss1, Acss2, Acsm3, Acss3; Escherichia coli K-12 prpE]; 3-hydroxypropionyl-CoA synthase (EC 6.2.1.36)
   note: two-step reaction (see R00316+R00236); natural substrates
   ids: KEGG R00235; MetaCyc ACETATE--COA-LIGASE-RXN; SABIO-RK 179; BRENDA BR60
Gene names in square brackets are Swiss-Prot proteins with that EC number.